Prrx1 (MGI:MGI:97712)
Organism: Mus musculus
Type: Gene Ontology causal activity model

Annotated activities:
- Prrx1 has DNA binding [direct assay: PMID 15459107]
- Prrx1 has DNA-binding transcription activator activity, RNA polymerase II-specific [direct assay: PMID 23447615]
- Prrx1 acts causally upstream of or within cartilage development (results in development of sphenoid bone pre-cartilage condensation) [mutant phenotype: PMID 7758948]
- Prrx1 acts causally upstream of or within cartilage development (results in development of radius-ulna cartilage condensation) [mutant phenotype: PMID 7758948]
- Prrx1 acts causally upstream of or within embryonic skeletal system morphogenesis [mutant phenotype: PMID 7758948]
- Prrx1 acts causally upstream of or within inner ear morphogenesis [genetic interaction: PMID 9729491]
- Prrx1 acts causally upstream of or within positive regulation of mesenchymal cell proliferation (occurs in 1st branchial arch mandibular component mesenchyme) [genetic interaction: PMID 11532916]
- Prrx1 acts causally upstream of or within embryonic cranial skeleton morphogenesis [genetic interaction: PMID 9729491]
- Prrx1 acts causally upstream of or within cartilage development (results in development of Meckel's cartilage) [genetic interaction, mutant phenotype: PMID 7758948, PMID 9876178]
- Prrx1 acts causally upstream of or within cartilage development (results in development of chondrocranium) [mutant phenotype: PMID 7758948]
- Prrx1 acts causally upstream of or within artery morphogenesis [mutant phenotype: PMID 10664157]
- Prrx1 acts causally upstream of or within embryonic limb morphogenesis [genetic interaction: PMID 9882503]
- Prrx1 acts causally upstream of or within positive regulation of transcription by RNA polymerase II [direct assay: PMID 23447615]
- Prrx1 acts causally upstream of or within neuron fate determination [direct assay: PMID 23447615]
- Prrx1 acts causally upstream of or within regulation of neuron projection regeneration [mutant phenotype: PMID 23447615]
- Prrx1 acts causally upstream of or within positive regulation of smoothened signaling pathway [genetic interaction: PMID 11532916]
- Prrx1 acts causally upstream of or within cartilage development (results in development of tibia-fibula pre-cartilage condensation) [mutant phenotype: PMID 7758948]
- Prrx1 acts causally upstream of or within middle ear morphogenesis [mutant phenotype: PMID 7758948]
- Prrx1 acts causally upstream of or within neuronal stem cell population maintenance [direct assay: PMID 23447615]
- Prrx1 acts causally upstream of or within roof of mouth development (results in development of secondary palate) [mutant phenotype: PMID 7758948]
Other statements:
- Prrx1 (located in nucleus) [direct assay: PMID 11748565]